Pathway figure: Biosynthesis Pathways Leading to the Synthesis of PEB, PCB, and PΦB from BV.Information regarding the bilin biosynthetic enzymes listed is provided in the text
Paper: Lesions in Phycoerythrin Chromophore Biosynthesis in Fremyella diplosiphon Reveal Coordinated Light Regulation of Apoprotein and Pigment Biosynthetic Enzyme Gene Expression. Richard M. Alvey, et al. Plant Cell. 2003 Oct;15(10):2448-2463. PMC197308, F1

Caption: Biosynthesis Pathways Leading to the Synthesis of PEB, PCB, and PΦB from BV.Information regarding the bilin biosynthetic enzymes listed is provided in the text. Dashed arrow indicates step of the pathway that has been shown to exist in red algae but that has not yet been identified in cyanobacteria.
